Reaction: Glucose 6-phosphate + UDPglucose <-> UDP + Trehalose 6-phosphate (SABIO-RK)
KEGG Reaction: R00836

Mycobacterium tuberculosis: alpha,alpha-trehalose-phosphate synthase (UDP-forming) (EC 2.4.1.15), otsA (P9WN11). Source: Trehalose-phosphate synthase of Mycobacterium tuberculosis. Cloning, expression and properties of the recombinant enzyme (PMID 12473104).
  UDPglucose + Glucose 6-phosphate => Trehalose 6-phosphate + UDP; rate law Michaelis-Menten; recombinant; 37 °C; Km(UDPglucose) 0.018 M, concentration(Glucose 6-phosphate) 0.02 M, concentration(UDPglucose) 0 to 0.05 M
  Glucose 6-phosphate + UDPglucose => Trehalose 6-phosphate + UDP; rate law Michaelis-Menten; recombinant; 37 °C; concentration(Glucose 6-phosphate) 0 to 0.02 M, concentration(UDPglucose) 0.05 M, Km(Glucose 6-phosphate) 0.007 M